Tyrosine kinase inhibitors in glioblastoma
Homo sapiens pathway, WikiPathways WP5494
Classified as: drug pathway; glioblastoma; glial cell

"Therapeutic tyrosine kinase inhibitors and anti-EGFR monoclonal antibodies in glioblastoma anti-EGFR mAbs bind the EGFR extracellular domain, preventing EGFR dimerization and subsequent activation. Tyrosine kinase inhibitors (TKIs) target the intracellular TK domain, blocking subsequent receptor tyrosine kinase pathways (RTKs)" From Figure F3 in PMC10967338.

Derived from this figure.

Steps of the pathway:
- (EREG, BTC, TGFA, EGF) binds 2xEGFR complex
- 2xEGFR complex leads to PIP2
- 2xEGFR complex leads to SOS1:SOS2:GRB2 complex
- 2xEGFR complex leads to (JAK1, JAK2, JAK3, TYK2)
- PIP2 leads to PIP3
- PIP3 leads to PDK1
- PDK1 leads to (AKT1, AKT2, AKT3)
- (AKT1, AKT2, AKT3) leads to (TSC1, TSC2)
- SOS1:SOS2:GRB2 complex leads to (KRAS, HRAS, NRAS)
- (KRAS, HRAS, NRAS) is converted to (KRAS, HRAS, NRAS) (catalysed by SOS1:SOS2:GRB2 complex)
- (KRAS, HRAS, NRAS) leads to RAF1
- RAF1 leads to (MAP2K1, MAP2K2, MAP2K3, MAP2K4, MAP2K5, MAP2K6, MAP2K7)
- (MAP2K1, MAP2K2, MAP2K3, MAP2K4, MAP2K5, MAP2K6, MAP2K7) leads to Cell growth; Survival; Migration / invasion; Angiogenesis
- (JAK1, JAK2, JAK3, TYK2) is converted to (JAK1, JAK2, JAK3, TYK2) (catalysed by STAT3)
- (Cetuximab, Panitumumab) binds EGFR
- EGFR leads to 2xEGFR complex (inhibited by (Cetuximab, Panitumumab))
- (Erlotinib, Gefitinib, Lapatinib, Dacomitinib, Afatinib, Neratinib) inhibits 2xEGFR complex
- PTEN inhibits PDK1
- STAT3 is converted to STAT3
- STAT3 leads to STAT3
- STAT3 is converted to 2xSTAT3 complex
- 2xSTAT3 complex leads to Cell growth; Survival; Migration / invasion; Angiogenesis
- RHEB is converted to RHEB (catalysed by (TSC1, TSC2))
- RHEB leads to MTOR:RPTOR complex
- MTOR:RPTOR complex leads to Cell growth; Survival; Migration / invasion; Angiogenesis

Gene products (34): JAK1, JAK2, JAK3, TYK2, PDK1, STAT3, AKT1, AKT2, AKT3, TSC1, TSC2, RHEB, MTOR, RPTOR, EGFR, EREG, BTC, TGFA, EGF, KRAS, HRAS, NRAS, SOS1, SOS2, GRB2, PTEN, RAF1, MAP2K1, MAP2K2, MAP2K3, MAP2K4, MAP2K5, MAP2K6, MAP2K7

Small molecules: Cetuximab (PharmGKB Drug PA10040), Panitumumab (PharmGKB Drug PA162373091), Erlotinib (CHEBI:114785), Gefitinib (CHEBI:49668), Lapatinib (CHEBI:49603), Dacomitinib (CHEBI:132268), Afatinib (CHEBI:61390), Neratinib (CHEBI:61397), PIP3 (CHEBI:16618), PIP2 (CHEBI:77276)

Linked pathways: JAK / STAT pathway; PI3K / Akt pathway; RAS / MAPK pathway
Diagram labels: Dimerization; Anti-EGFR mAbs; Inactive EGFR (monomer); Active EGFR (dimer); Tyrosine kinase inhibitors (TKI); 1st generation; 2nd generation; Receptor tyrosine kinase pathways (RTK); Glioblastoma cell; JAK; RAS; mTORC1; MEK; Nucleus
Notes on components:
- EREG: "EPR" originally
References:
- Manzanares-Guzmán A et al. (2024) vNARs as Neutralizing Intracellular Therapeutic Agents: Glioblastoma as a Target. Antibodies. PMID 38534215